phosphoglucomutase
KEGG ortholog K01835
Symbol: pgm
EC: 5.4.2.2

[Reactions catalysed]
  D-Glucose 1-phosphate <=> alpha-D-Glucose 6-phosphate (R00959)
  alpha-D-Ribose 1-phosphate <=> D-Ribose 5-phosphate (R01057)
  D-Glucose 1-phosphate <=> D-Glucose 6-phosphate (R08639)

[Pathways]
  Glycolysis / Gluconeogenesis (map00010)
  Pentose phosphate pathway (map00030)
  Galactose metabolism (map00052)
  Purine metabolism (map00230)
  Starch and sucrose metabolism (map00500)
  Amino sugar and nucleotide sugar metabolism (map00520)
  Streptomycin biosynthesis (map00521)
  Metabolic pathways (map01100)
  Biosynthesis of secondary metabolites (map01110)
  Microbial metabolism in diverse environments (map01120)
  Biosynthesis of nucleotide sugars (map01250)

[Modules]
  UDP-Glc biosynthesis, Glc => UDP-Glc (M00549)
  Glycogen degradation, glycogen => glucose-6P (M00855)

[Diseases]
  Glycogen storage disease (H00069)
  Congenital disorders of glycosylation type I (H00118)
  Muscle glycogen storage disease (H01762)
  Glycogen storage disease type XIV (H01954)

[Functional classification]
  Enzymes > 5. Isomerases > 5.4  Intramolecular transferases > 5.4.2  Phosphotransferases (phosphomutases) > 5.4.2.2  phosphoglucomutase (alpha-D-glucose-1,6-bisphosphate-dependent)

[Genes in model organisms]
  Homo sapiens (human): PGM1
  Mus musculus (house mouse): Pgm1
  Drosophila melanogaster (fruit fly): Pgm1, Pgm2a
  Caenorhabditis elegans (nematode): pgm-1
  Saccharomyces cerevisiae (budding yeast): PGM1, PGM2, PRM15
  Arabidopsis thaliana (thale cress): PGM3, PGM2, PGM
  Escherichia coli K-12 MG1655: pgm
  Bacillus subtilis subsp. subtilis 168: pgcA
  Rattus norvegicus (rat): Pgm1
  Danio rerio (zebrafish): pgm1
  Schizosaccharomyces pombe (fission yeast): pgm2, pgm1
  Oryza sativa japonica (Japanese rice): 4333895, 4348230
  Mycobacterium tuberculosis H37Rv: pgmA
  Synechocystis sp. PCC 6803: pgm

[Cross-references]
  COG: COG0033
  GO: 0004614

[References]
  Lu M and Kleckner N. Molecular cloning and characterization of the pgm gene encoding phosphoglucomutase of Escherichia coli. J Bacteriol 176:5847-51 (1994) PMID:8083177
